Curated chemical-gene interactions, Comparative Toxicogenomics Database (part 2 of 3)
Organism: Mus musculus

- [the compound co-treated with bisphenol A] results in decreased expression of HIF1A mRNA (PMID 31756439)
- [the compound co-treated with 1-Methyl-4-phenyl-1,2,3,6-tetrahydropyridine] results in increased expression of HINT1 mRNA (PMID 20230807)
- the compound inhibits the reaction [1-Methyl-4-phenyl-1,2,3,6-tetrahydropyridine results in increased expression of HINT1 mRNA] (PMID 20230807)
- the compound promotes the reaction [Doxorubicin results in increased expression of HMGB1 protein] (PMID 36807623)
- Doxorubicin promotes the reaction [the compound results in increased expression of HMGB1 protein] (PMID 36807623)
- [the compound co-treated with 1-Methyl-4-phenyl-1,2,3,6-tetrahydropyridine] results in increased expression of HNRNPC mRNA (PMID 20230807)
- the compound promotes the reaction [1-Methyl-4-phenyl-1,2,3,6-tetrahydropyridine results in increased expression of HNRNPC mRNA] (PMID 20230807)
- [the compound co-treated with 1-Methyl-4-phenyl-1,2,3,6-tetrahydropyridine] results in decreased expression of HRAS mRNA (PMID 20230807)
- the compound inhibits the reaction [1-Methyl-4-phenyl-1,2,3,6-tetrahydropyridine results in decreased expression of HRAS mRNA] (PMID 20230807)
- [the compound co-treated with 1-Methyl-4-phenyl-1,2,3,6-tetrahydropyridine] results in increased expression of HSP90AA1 mRNA (PMID 20230807)
- the compound inhibits the reaction [1-Methyl-4-phenyl-1,2,3,6-tetrahydropyridine results in increased expression of HSP90AA1 mRNA] (PMID 20230807)
- the compound inhibits the reaction [1-Methyl-4-phenyl-1,2,3,6-tetrahydropyridine results in increased expression of HSPE1 mRNA] (PMID 20230807)
- [the compound co-treated with bisphenol A] results in decreased expression of IGF1 mRNA (PMID 31756439)
- the compound inhibits the reaction [lipopolysaccharide, Escherichia coli O111 B4 results in increased expression of IL12B mRNA] (PMID 26852703)
- the compound inhibits the reaction [lipopolysaccharide, Escherichia coli O111 B4 results in increased expression of IL3 mRNA] (PMID 26852703)
- [the compound co-treated with 1-Methyl-4-phenyl-1,2,3,6-tetrahydropyridine] results in increased expression of IL4RA mRNA (PMID 20230807)
- the compound inhibits the reaction [1-Methyl-4-phenyl-1,2,3,6-tetrahydropyridine results in increased expression of IL4RA mRNA] (PMID 20230807)
- the compound inhibits the reaction [lipopolysaccharide, Escherichia coli O111 B4 results in increased expression of IL6 mRNA] (PMID 26852703)
- [the compound co-treated with 1-Methyl-4-phenyl-1,2,3,6-tetrahydropyridine] results in increased expression of IRAK1 mRNA (PMID 20230807)
- the compound inhibits the reaction [1-Methyl-4-phenyl-1,2,3,6-tetrahydropyridine results in increased expression of IRAK1 mRNA] (PMID 20230807)
- [the compound co-treated with 1-Methyl-4-phenyl-1,2,3,6-tetrahydropyridine] results in increased expression of IRX3 mRNA (PMID 20230807)
- the compound inhibits the reaction [1-Methyl-4-phenyl-1,2,3,6-tetrahydropyridine results in decreased expression of IRX3 mRNA] (PMID 20230807)
- the compound promotes the reaction [N-Methyl-3,4-methylenedioxyamphetamine results in increased expression of ITGAM protein] (PMID 19882200)
- [the compound co-treated with 1-Methyl-4-phenyl-1,2,3,6-tetrahydropyridine] results in decreased expression of ITM2B mRNA (PMID 20230807)
- the compound inhibits the reaction [1-Methyl-4-phenyl-1,2,3,6-tetrahydropyridine results in decreased expression of ITM2B mRNA] (PMID 20230807)
- [the compound co-treated with 1-Methyl-4-phenyl-1,2,3,6-tetrahydropyridine] results in increased expression of KIF3B mRNA (PMID 20230807)
- the compound inhibits the reaction [1-Methyl-4-phenyl-1,2,3,6-tetrahydropyridine results in decreased expression of KIF3B mRNA] (PMID 20230807)
- [the compound co-treated with 1-Methyl-4-phenyl-1,2,3,6-tetrahydropyridine] results in increased expression of KLF4 mRNA (PMID 20230807)
- the compound inhibits the reaction [1-Methyl-4-phenyl-1,2,3,6-tetrahydropyridine results in increased expression of KLF4 mRNA] (PMID 20230807)
- [the compound co-treated with 1-Methyl-4-phenyl-1,2,3,6-tetrahydropyridine] results in increased expression of LPAR4 mRNA (PMID 20230807)
- the compound inhibits the reaction [1-Methyl-4-phenyl-1,2,3,6-tetrahydropyridine results in decreased expression of LPAR4 mRNA] (PMID 20230807)
- [the compound co-treated with coclaurine co-treated with aegeline co-treated with higenamine co-treated with Yohimbine co-treated with Hydrolyzable Tannins] results in increased expression of LPL mRNA (PMID 28843594)
- [the compound co-treated with coclaurine co-treated with aegeline co-treated with higenamine co-treated with Yohimbine co-treated with Hydrolyzable Tannins] affects the expression of LSS mRNA (PMID 28843594)
- [the compound co-treated with 1-Methyl-4-phenyl-1,2,3,6-tetrahydropyridine] results in increased expression of MAOA mRNA (PMID 20230807)
- the compound inhibits the reaction [1-Methyl-4-phenyl-1,2,3,6-tetrahydropyridine results in increased expression of MAOA mRNA] (PMID 20230807)
- 3-(2,4-dichloro-5-methoxyphenyl)-2-sulfanyl-4(3H)-quinazolinone inhibits the reaction [the compound results in increased cleavage of MAP1LC3B protein] (PMID 30555576)
- 3-methyladenine inhibits the reaction [the compound results in increased cleavage of MAP1LC3B protein] (PMID 30555576)
- [the compound co-treated with 1-Methyl-4-phenyl-1,2,3,6-tetrahydropyridine] results in increased expression of MAP2K7 mRNA (PMID 20230807)
- the compound inhibits the reaction [1-Methyl-4-phenyl-1,2,3,6-tetrahydropyridine results in increased expression of MAP2K7 mRNA] (PMID 20230807)
- [the compound co-treated with 1-Methyl-4-phenyl-1,2,3,6-tetrahydropyridine] results in decreased expression of MAP3K12 mRNA (PMID 20230807)
- the compound inhibits the reaction [1-Methyl-4-phenyl-1,2,3,6-tetrahydropyridine results in increased expression of MAP3K12 mRNA] (PMID 20230807)
- the compound inhibits the reaction [Lipopolysaccharides results in increased phosphorylation of MAPK1 protein] (PMID 22974838)
- the compound inhibits the reaction [Lipopolysaccharides results in increased phosphorylation of MAPK3 protein] (PMID 22974838)
- [the compound co-treated with 1-Methyl-4-phenyl-1,2,3,6-tetrahydropyridine] results in increased expression of MC2R mRNA (PMID 20230807)
- the compound inhibits the reaction [1-Methyl-4-phenyl-1,2,3,6-tetrahydropyridine results in decreased expression of MC2R mRNA] (PMID 20230807)
- [the compound co-treated with coclaurine co-treated with aegeline co-treated with higenamine co-treated with Yohimbine co-treated with Hydrolyzable Tannins] results in decreased expression of MIR101A mRNA (PMID 28843594)
- [the compound co-treated with coclaurine co-treated with aegeline co-treated with higenamine co-treated with Yohimbine co-treated with Hydrolyzable Tannins] affects the expression of MIR122 mRNA (PMID 28843594)
- [the compound co-treated with coclaurine co-treated with aegeline co-treated with higenamine co-treated with Yohimbine co-treated with Hydrolyzable Tannins] results in decreased expression of MIR192 mRNA (PMID 28843594)
- [the compound co-treated with coclaurine co-treated with aegeline co-treated with higenamine co-treated with Yohimbine co-treated with Hydrolyzable Tannins] results in increased expression of MLXIPL mRNA (PMID 28843594)
- [the compound co-treated with 1-Methyl-4-phenyl-1,2,3,6-tetrahydropyridine] results in decreased expression of MMP7 mRNA (PMID 20230807)
- the compound inhibits the reaction [1-Methyl-4-phenyl-1,2,3,6-tetrahydropyridine results in increased expression of MMP7 mRNA] (PMID 20230807)
- [the compound co-treated with 1-Methyl-4-phenyl-1,2,3,6-tetrahydropyridine] results in increased expression of MRPL20 mRNA (PMID 20230807)
- the compound inhibits the reaction [1-Methyl-4-phenyl-1,2,3,6-tetrahydropyridine results in decreased expression of MRPL20 mRNA] (PMID 20230807)
- [the compound co-treated with 1-Methyl-4-phenyl-1,2,3,6-tetrahydropyridine] results in increased expression of MRPL9 mRNA (PMID 20230807)
- the compound inhibits the reaction [1-Methyl-4-phenyl-1,2,3,6-tetrahydropyridine results in increased expression of MRPL9 mRNA] (PMID 20230807)
- [the compound co-treated with 1-Methyl-4-phenyl-1,2,3,6-tetrahydropyridine] results in increased expression of MT2 mRNA (PMID 20230807)
- the compound inhibits the reaction [1-Methyl-4-phenyl-1,2,3,6-tetrahydropyridine results in increased expression of MT2 mRNA] (PMID 20230807)
- [the compound co-treated with 1-Methyl-4-phenyl-1,2,3,6-tetrahydropyridine] results in increased expression of MTCH1 mRNA (PMID 20230807)
- the compound promotes the reaction [1-Methyl-4-phenyl-1,2,3,6-tetrahydropyridine results in increased expression of MTCH1 mRNA] (PMID 20230807)
- [the compound co-treated with 1-Methyl-4-phenyl-1,2,3,6-tetrahydropyridine] results in increased expression of MTF2 mRNA (PMID 20230807)
- the compound inhibits the reaction [1-Methyl-4-phenyl-1,2,3,6-tetrahydropyridine results in increased expression of MTF2 mRNA] (PMID 20230807)
- [the compound co-treated with 1-Methyl-4-phenyl-1,2,3,6-tetrahydropyridine] results in decreased expression of NDUFB5 mRNA (PMID 20230807)
- the compound inhibits the reaction [1-Methyl-4-phenyl-1,2,3,6-tetrahydropyridine results in decreased expression of NDUFB5 mRNA] (PMID 20230807)
- [the compound co-treated with 1-Methyl-4-phenyl-1,2,3,6-tetrahydropyridine] results in increased expression of NDUFS4 mRNA (PMID 20230807)
- the compound inhibits the reaction [1-Methyl-4-phenyl-1,2,3,6-tetrahydropyridine results in decreased expression of NDUFS4 mRNA] (PMID 20230807)
- the compound inhibits the reaction [Lipopolysaccharides affects the localization of NFKB1 protein] (PMID 22974838)
- the compound inhibits the reaction [lipopolysaccharide, Escherichia coli O111 B4 results in increased phosphorylation of NFKBIA protein] (PMID 26852703)
- the compound inhibits the reaction [lipopolysaccharide, Escherichia coli O111 B4 results in increased expression of NOS2 mRNA] (PMID 26852703)
- the compound inhibits the reaction [lipopolysaccharide, Escherichia coli O111 B4 results in increased expression of NOS2 protein] (PMID 26852703)
- the compound inhibits the reaction [Lipopolysaccharides results in increased expression of NOS2 mRNA] (PMID 22974838)
- the compound inhibits the reaction [Lipopolysaccharides results in increased expression of NOS2 protein] (PMID 22974838)
- the compound inhibits the reaction [[Lipopolysaccharides results in increased expression of NOS2 protein] which results in increased abundance of Nitric Oxide] (PMID 22974838)
- [the compound co-treated with 1-Methyl-4-phenyl-1,2,3,6-tetrahydropyridine] results in decreased expression of NPL mRNA (PMID 20230807)
- the compound inhibits the reaction [1-Methyl-4-phenyl-1,2,3,6-tetrahydropyridine results in decreased expression of NPL mRNA] (PMID 20230807)
- [the compound co-treated with coclaurine co-treated with aegeline co-treated with higenamine co-treated with Yohimbine co-treated with Hydrolyzable Tannins] results in increased expression of NQO1 mRNA (PMID 28843594)
- [the compound co-treated with 1-Methyl-4-phenyl-1,2,3,6-tetrahydropyridine] results in increased expression of NSF mRNA (PMID 20230807)
- the compound promotes the reaction [1-Methyl-4-phenyl-1,2,3,6-tetrahydropyridine results in increased expression of NSF mRNA] (PMID 20230807)
- [the compound co-treated with 1-Methyl-4-phenyl-1,2,3,6-tetrahydropyridine] results in increased expression of NUPR1 mRNA (PMID 20230807)
- the compound inhibits the reaction [1-Methyl-4-phenyl-1,2,3,6-tetrahydropyridine results in increased expression of NUPR1 mRNA] (PMID 20230807)
- [the compound co-treated with 1-Methyl-4-phenyl-1,2,3,6-tetrahydropyridine] results in decreased expression of P3H3 mRNA (PMID 20230807)
- the compound inhibits the reaction [1-Methyl-4-phenyl-1,2,3,6-tetrahydropyridine results in increased expression of P3H3 mRNA] (PMID 20230807)
- [the compound co-treated with 1-Methyl-4-phenyl-1,2,3,6-tetrahydropyridine] results in increased expression of PAK2 mRNA (PMID 20230807)
- the compound inhibits the reaction [1-Methyl-4-phenyl-1,2,3,6-tetrahydropyridine results in increased expression of PAK2 mRNA] (PMID 20230807)
- [the compound co-treated with 1-Methyl-4-phenyl-1,2,3,6-tetrahydropyridine] results in decreased expression of PDIA6 mRNA (PMID 20230807)
- the compound inhibits the reaction [1-Methyl-4-phenyl-1,2,3,6-tetrahydropyridine results in decreased expression of PDIA6 mRNA] (PMID 20230807)
- [the compound co-treated with 1-Methyl-4-phenyl-1,2,3,6-tetrahydropyridine] results in increased expression of PFDN1 mRNA (PMID 20230807)
- the compound promotes the reaction [1-Methyl-4-phenyl-1,2,3,6-tetrahydropyridine results in increased expression of PFDN1 mRNA] (PMID 20230807)
- [the compound co-treated with 1-Methyl-4-phenyl-1,2,3,6-tetrahydropyridine] results in decreased expression of PHB1 mRNA (PMID 20230807)
- the compound inhibits the reaction [1-Methyl-4-phenyl-1,2,3,6-tetrahydropyridine results in decreased expression of PHB1 mRNA] (PMID 20230807)
- [the compound co-treated with 1-Methyl-4-phenyl-1,2,3,6-tetrahydropyridine] results in increased expression of PHTF1 mRNA (PMID 20230807)
- the compound inhibits the reaction [1-Methyl-4-phenyl-1,2,3,6-tetrahydropyridine results in decreased expression of PHTF1 mRNA] (PMID 20230807)
- [the compound co-treated with 1-Methyl-4-phenyl-1,2,3,6-tetrahydropyridine] results in increased expression of PIDD1 mRNA (PMID 20230807)
- the compound inhibits the reaction [1-Methyl-4-phenyl-1,2,3,6-tetrahydropyridine results in increased expression of PIDD1 mRNA] (PMID 20230807)
- [the compound co-treated with 1-Methyl-4-phenyl-1,2,3,6-tetrahydropyridine] results in increased expression of PIGC mRNA (PMID 20230807)
- the compound inhibits the reaction [1-Methyl-4-phenyl-1,2,3,6-tetrahydropyridine results in increased expression of PIGC mRNA] (PMID 20230807)
- [the compound co-treated with 1-Methyl-4-phenyl-1,2,3,6-tetrahydropyridine] results in increased expression of PIP5K1C mRNA (PMID 20230807)
- the compound inhibits the reaction [1-Methyl-4-phenyl-1,2,3,6-tetrahydropyridine results in increased expression of PIP5K1C mRNA] (PMID 20230807)
- PKD1 protein affects the reaction [the compound affects the abundance of Calcium] (PMID 18679710)
- PKD1 protein affects the susceptibility to the compound (PMID 18679710)
- [the compound co-treated with coclaurine co-treated with aegeline co-treated with higenamine co-treated with Yohimbine co-treated with Hydrolyzable Tannins] results in increased expression of PLA2G12A mRNA (PMID 28843594)
- [the compound co-treated with 1-Methyl-4-phenyl-1,2,3,6-tetrahydropyridine] results in increased expression of PNPLA8 mRNA (PMID 20230807)
- the compound inhibits the reaction [1-Methyl-4-phenyl-1,2,3,6-tetrahydropyridine results in increased expression of PNPLA8 mRNA] (PMID 20230807)
- [the compound co-treated with 1-Methyl-4-phenyl-1,2,3,6-tetrahydropyridine] results in increased expression of PPM1B mRNA (PMID 20230807)
- the compound inhibits the reaction [1-Methyl-4-phenyl-1,2,3,6-tetrahydropyridine results in decreased expression of PPM1B mRNA] (PMID 20230807)
- [the compound co-treated with 1-Methyl-4-phenyl-1,2,3,6-tetrahydropyridine] results in increased expression of PPP2R3C mRNA (PMID 20230807)
- the compound inhibits the reaction [1-Methyl-4-phenyl-1,2,3,6-tetrahydropyridine results in increased expression of PPP2R3C mRNA] (PMID 20230807)
- PRKDC protein affects the susceptibility to [the compound co-treated with Benzo(a)pyrene] (PMID 20888899)
- [the compound co-treated with 1-Methyl-4-phenyl-1,2,3,6-tetrahydropyridine] results in decreased expression of PSMC5 mRNA (PMID 20230807)
- the compound inhibits the reaction [1-Methyl-4-phenyl-1,2,3,6-tetrahydropyridine results in decreased expression of PSMC5 mRNA] (PMID 20230807)
- [the compound co-treated with 1-Methyl-4-phenyl-1,2,3,6-tetrahydropyridine] results in increased expression of PS-MODR4 mRNA (PMID 20230807)
- the compound inhibits the reaction [1-Methyl-4-phenyl-1,2,3,6-tetrahydropyridine results in decreased expression of PS-MODR4 mRNA] (PMID 20230807)
- the compound inhibits the reaction [lipopolysaccharide, Escherichia coli O111 B4 results in increased expression of PTGS2 mRNA] (PMID 26852703)
- the compound inhibits the reaction [lipopolysaccharide, Escherichia coli O111 B4 results in increased expression of PTGS2 protein] (PMID 26852703)
- the compound inhibits the reaction [Lipopolysaccharides results in increased expression of PTGS2 mRNA] (PMID 22974838)
- the compound inhibits the reaction [Lipopolysaccharides results in increased expression of PTGS2 protein] (PMID 22974838)
- the compound inhibits the reaction [[Lipopolysaccharides results in increased expression of PTGS2 protein] which results in increased abundance of Dinoprostone] (PMID 22974838)
- [the compound co-treated with 1-Methyl-4-phenyl-1,2,3,6-tetrahydropyridine] results in increased expression of RAB7 mRNA (PMID 20230807)
- the compound inhibits the reaction [1-Methyl-4-phenyl-1,2,3,6-tetrahydropyridine results in decreased expression of RAB7 mRNA] (PMID 20230807)
- [the compound co-treated with 1-Methyl-4-phenyl-1,2,3,6-tetrahydropyridine] results in decreased expression of RAD1 mRNA (PMID 20230807)
- the compound inhibits the reaction [1-Methyl-4-phenyl-1,2,3,6-tetrahydropyridine results in increased expression of RAD1 mRNA] (PMID 20230807)
- [the compound co-treated with 1-Methyl-4-phenyl-1,2,3,6-tetrahydropyridine] results in increased expression of RAD50 mRNA (PMID 20230807)
- the compound inhibits the reaction [1-Methyl-4-phenyl-1,2,3,6-tetrahydropyridine results in increased expression of RAD50 mRNA] (PMID 20230807)
- [the compound co-treated with 1-Methyl-4-phenyl-1,2,3,6-tetrahydropyridine] results in increased expression of RASA3 mRNA (PMID 20230807)
- the compound promotes the reaction [1-Methyl-4-phenyl-1,2,3,6-tetrahydropyridine results in increased expression of RASA3 mRNA] (PMID 20230807)
- [the compound co-treated with 1-Methyl-4-phenyl-1,2,3,6-tetrahydropyridine] results in increased expression of RBBP4 mRNA (PMID 20230807)
- the compound inhibits the reaction [1-Methyl-4-phenyl-1,2,3,6-tetrahydropyridine results in decreased expression of RBBP4 mRNA] (PMID 20230807)
- [the compound co-treated with 1-Methyl-4-phenyl-1,2,3,6-tetrahydropyridine] results in increased expression of RBBP5 mRNA (PMID 20230807)
- the compound inhibits the reaction [1-Methyl-4-phenyl-1,2,3,6-tetrahydropyridine results in increased expression of RBBP5 mRNA] (PMID 20230807)
- the compound inhibits the reaction [lipopolysaccharide, Escherichia coli O111 B4 affects the localization of RELA protein] (PMID 26852703)
- the compound inhibits the reaction [Lipopolysaccharides affects the localization of RELA protein] (PMID 22974838)
- [the compound co-treated with 1-Methyl-4-phenyl-1,2,3,6-tetrahydropyridine] results in increased expression of RGS2 mRNA (PMID 20230807)
- the compound inhibits the reaction [1-Methyl-4-phenyl-1,2,3,6-tetrahydropyridine results in decreased expression of RGS2 mRNA] (PMID 20230807)
- [the compound co-treated with 1-Methyl-4-phenyl-1,2,3,6-tetrahydropyridine] results in decreased expression of RPL26 mRNA (PMID 20230807)
- the compound inhibits the reaction [1-Methyl-4-phenyl-1,2,3,6-tetrahydropyridine results in decreased expression of RPL26 mRNA] (PMID 20230807)
- [the compound co-treated with 1-Methyl-4-phenyl-1,2,3,6-tetrahydropyridine] results in increased expression of RPL5 mRNA (PMID 20230807)
- the compound inhibits the reaction [1-Methyl-4-phenyl-1,2,3,6-tetrahydropyridine results in increased expression of RPL5 mRNA] (PMID 20230807)
- the compound inhibits the reaction [Camptothecin results in increased expression of RRM2 mRNA] (PMID 22403396)
- the compound inhibits the reaction [Camptothecin results in increased expression of RRM2 protein] (PMID 22403396)
- [the compound co-treated with 1-Methyl-4-phenyl-1,2,3,6-tetrahydropyridine] results in increased expression of RSPO3 mRNA (PMID 20230807)
- the compound inhibits the reaction [1-Methyl-4-phenyl-1,2,3,6-tetrahydropyridine results in increased expression of RSPO3 mRNA] (PMID 20230807)
- TRPC3 protein affects the reaction [the compound results in increased activity of RYR1 protein] (PMID 16484216)
- [the compound co-treated with 1-Methyl-4-phenyl-1,2,3,6-tetrahydropyridine] results in increased expression of SAP18 mRNA (PMID 20230807)
- the compound inhibits the reaction [1-Methyl-4-phenyl-1,2,3,6-tetrahydropyridine results in increased expression of SAP18 mRNA] (PMID 20230807)
- [the compound co-treated with coclaurine co-treated with aegeline co-treated with higenamine co-treated with Yohimbine co-treated with Hydrolyzable Tannins] results in decreased expression of SCD1 mRNA (PMID 28843594)
- [the compound co-treated with 1-Methyl-4-phenyl-1,2,3,6-tetrahydropyridine] results in increased expression of SENP6 mRNA (PMID 20230807)
- the compound inhibits the reaction [1-Methyl-4-phenyl-1,2,3,6-tetrahydropyridine results in increased expression of SENP6 mRNA] (PMID 20230807)
- [the compound co-treated with 1-Methyl-4-phenyl-1,2,3,6-tetrahydropyridine] results in increased expression of SEPTIN7 mRNA (PMID 20230807)
- the compound inhibits the reaction [1-Methyl-4-phenyl-1,2,3,6-tetrahydropyridine results in increased expression of SEPTIN7 mRNA] (PMID 20230807)
- the compound affects the reaction [1-Methyl-4-phenyl-1,2,3,6-tetrahydropyridine results in increased expression of SFPQ mRNA] (PMID 20230807)
- [the compound co-treated with 1-Methyl-4-phenyl-1,2,3,6-tetrahydropyridine] results in increased expression of SFPQ mRNA (PMID 20230807)
- [the compound co-treated with agomelatine] results in decreased expression of SLC6A15 mRNA (PMID 29882086)
- [the compound co-treated with Mianserin] results in decreased expression of SLC6A15 mRNA (PMID 29882086)
- [Citalopram co-treated with the compound] results in decreased expression of SLC6A15 mRNA (PMID 29107002)
- [Fluoxetine co-treated with the compound] results in decreased expression of SLC6A15 mRNA (PMID 29107002)
- SLC6A3 gene mutant form results in increased susceptibility to the compound (PMID 11222668)
- [the compound co-treated with 1-Methyl-4-phenyl-1,2,3,6-tetrahydropyridine] results in increased expression of SMAD1 mRNA (PMID 20230807)
- the compound inhibits the reaction [1-Methyl-4-phenyl-1,2,3,6-tetrahydropyridine results in increased expression of SMAD1 mRNA] (PMID 20230807)
- [the compound co-treated with 1-Methyl-4-phenyl-1,2,3,6-tetrahydropyridine] results in increased expression of SMAD3 mRNA (PMID 20230807)
- the compound inhibits the reaction [1-Methyl-4-phenyl-1,2,3,6-tetrahydropyridine results in decreased expression of SMAD3 mRNA] (PMID 20230807)
- the compound affects the reaction [1-Methyl-4-phenyl-1,2,3,6-tetrahydropyridine results in increased expression of SMPD3 mRNA] (PMID 20230807)
- [the compound co-treated with 1-Methyl-4-phenyl-1,2,3,6-tetrahydropyridine] results in increased expression of SMPD3 mRNA (PMID 20230807)
- [the compound co-treated with bisphenol A] results in decreased expression of SOD1 mRNA (PMID 31756439)
- [the compound co-treated with bisphenol A] results in decreased expression of SOD2 mRNA (PMID 31756439)
- [the compound co-treated with 1-Methyl-4-phenyl-1,2,3,6-tetrahydropyridine] results in decreased expression of SRP9 mRNA (PMID 20230807)
- the compound inhibits the reaction [1-Methyl-4-phenyl-1,2,3,6-tetrahydropyridine results in decreased expression of SRP9 mRNA] (PMID 20230807)
- [the compound co-treated with 1-Methyl-4-phenyl-1,2,3,6-tetrahydropyridine] results in increased expression of STIP1 mRNA (PMID 20230807)
- the compound inhibits the reaction [1-Methyl-4-phenyl-1,2,3,6-tetrahydropyridine results in increased expression of STIP1 mRNA] (PMID 20230807)
- [the compound co-treated with 1-Methyl-4-phenyl-1,2,3,6-tetrahydropyridine] results in increased expression of STX4A mRNA (PMID 20230807)
- the compound inhibits the reaction [1-Methyl-4-phenyl-1,2,3,6-tetrahydropyridine results in increased expression of STX4A mRNA] (PMID 20230807)
- [the compound co-treated with 1-Methyl-4-phenyl-1,2,3,6-tetrahydropyridine] results in increased expression of SYT4 mRNA (PMID 20230807)
- the compound inhibits the reaction [1-Methyl-4-phenyl-1,2,3,6-tetrahydropyridine results in increased expression of SYT4 mRNA] (PMID 20230807)
- the compound affects the reaction [1-Methyl-4-phenyl-1,2,3,6-tetrahydropyridine results in increased expression of TFRC mRNA] (PMID 20230807)
- [the compound co-treated with 1-Methyl-4-phenyl-1,2,3,6-tetrahydropyridine] results in increased expression of TFRC mRNA (PMID 20230807)
- [the compound co-treated with 1-Methyl-4-phenyl-1,2,3,6-tetrahydropyridine] results in increased expression of TH mRNA (PMID 20230807)
- the compound inhibits the reaction [1-Methyl-4-phenyl-1,2,3,6-tetrahydropyridine results in decreased expression of TH mRNA] (PMID 20230807)
- the compound inhibits the reaction [1-Methyl-4-phenyl-1,2,3,6-tetrahydropyridine results in decreased expression of TH protein] (PMID 20230807)
- the compound promotes the reaction [Methamphetamine results in decreased activity of TH protein] (PMID 7996441)
- [the compound co-treated with coclaurine co-treated with aegeline co-treated with higenamine co-treated with Yohimbine co-treated with Hydrolyzable Tannins] results in decreased expression of THRSP mRNA (PMID 28843594)
- [the compound co-treated with 1-Methyl-4-phenyl-1,2,3,6-tetrahydropyridine] results in increased expression of TIRAP mRNA (PMID 20230807)
- the compound inhibits the reaction [1-Methyl-4-phenyl-1,2,3,6-tetrahydropyridine results in increased expression of TIRAP mRNA] (PMID 20230807)
- the compound inhibits the reaction [Lipopolysaccharides results in increased expression of TNF mRNA] (PMID 22974838)
- the compound inhibits the reaction [Lipopolysaccharides results in increased secretion of TNF protein] (PMID 22974838)
- [the compound co-treated with 1-Methyl-4-phenyl-1,2,3,6-tetrahydropyridine] results in increased expression of TNK2 mRNA (PMID 20230807)

Compound: Caffeine (MeSH D002110)
